Ligand: FLT3LG
Organism: Homo sapiens
Protein name: Fms-related tyrosine kinase 3 ligand

Receptors in cell-cell communication lists:
1. FLT3 (Receptor-type tyrosine-protein kinase FLT3): listed by Baccin 2019 (via LIANA), CellCall (via LIANA), CellChatDB (via LIANA), CellChatDB v2, CellPhoneDB (via LIANA), CellPhoneDB v5, CellTalkDB, Cellinker (via LIANA), ConnectomeDB2025, Guide to Pharmacology (via LIANA), HPMR (via LIANA), ICELLNET (via LIANA), ICELLNET v2, Kirouac 2010 (via LIANA), LIANA consensus, LRdb, NicheNet v1, NicheNet v2, OmniPath ligrecextra, Pavlicev 2017, Qiao 2014, Ramilowski 2015, connectomeDB2020, iTALK; FLT3 signalling; secreted signaling; ligand-receptor; Cytokine: RTK; secreted ligand; literature supported; stimulation; PMID 25992210, 21389326, 9651358, 15147956, 7505204, 12681969, 15618475, 19830725, 10080542